Reaction: H2O + Carbon monoxide + 1,4-Naphthoquinone <-> CO2 + Hydronaphthoquinone (SABIO-RK)
MetaNetX Reaction: MNXR172920